Reaction: CMP + dATP <-> CDP + dADP (SABIO-RK)

Escherichia coli: UMP/CMP kinase (EC 2.7.4.14). Source: CMP kinase from Escherichia coli is structurally related to other nucleoside monophosphate kinases (PMID 8576266).
  - dATP + CMP => CDP + dADP; recombinant; pH 7.4, 30 °C; Km(dATP) 8.7e-05 M, concentration(dATP) 2.5e-05 to 0.002 M, Vmax 0.002917 mol s^-1 g^-1, concentration(CMP) 0.0001 M